CYP27A1: pathway-derived functional interactions
Reactome functional interaction network. Organism: Homo sapiens.

CYP27A1 is acted on by [catalysis] FDX1.
CYP27A1 is acted on by [expression control] HNF4A, PPARG, SP1, SP3.